Reactions and enzymes of one metabolic pathway
1. ATP + D-gluconate = ADP + 6-phospho-D-gluconate
   enzyme: gluconokinase (EC 2.7.1.12) [Homo sapiens IDNK; Mus musculus Idnk; Saccharomyces cerevisiae S288C YDR248C; Escherichia coli K-12 gntK, idnK; Arabidopsis thaliana At2g16790; Bacillus subtilis subsp. subtilis str. 168 gntK]
   note: natural substrates
   ids: KEGG R01737; MetaCyc GLUCONOKIN-RXN; SABIO-RK 1845; BRENDA BR47733
Gene names in square brackets are Swiss-Prot proteins with that EC number.

Pathway: D-gluconate degradation (MetaCyc pathway; reactions matched in BKMS-react)